EC 3.1.21.5: type III site-specific deoxyribonuclease (BRENDA) (part 2 of 2)

Rao, D.N.; Dryden, D.T.; Bheemanaik, S. Type III restriction-modification enzymes: a historical perspective (2014), Nucleic Acids Res., 42, 45-55.
Organisms: Bacillus cereus, Escherichia coli, Escherichia coli 15T-, Haemophilus influenzae, Helicobacter pylori, Lactococcus lactis, Mannheimia haemolytica, Neisseria gonorrhoeae, Providencia stuartii, Salmonella enterica subsp. enterica serovar Typhimurium
Natural substrates and products: DNA + H2O -> specific double-stranded DNA fragments with terminal 5'-phosphate [Lactococcus lactis, Bacillus cereus, Mannheimia haemolytica]; DNA + H2O -> specific double-stranded DNA fragments with terminal 5'-phosphate (the recognition sequence is 5'-CAGAG-3') [Salmonella enterica subsp. enterica serovar Typhimurium]; DNA + H2O -> specific double-stranded DNA fragments with terminal 5'-phosphate (the recognition sequence is 5'-CATCAG-3') [Providencia stuartii]; DNA + H2O -> specific double-stranded DNA fragments with terminal 5'-phosphate (the recognition sequence is 5'-CCACC-3') [Neisseria gonorrhoeae]; DNA + H2O -> specific double-stranded DNA fragments with terminal 5'-phosphate (the recognition sequence is 5'-CGAAT-3') [Haemophilus influenzae]; DNA + H2O -> specific double-stranded DNA fragments with terminal 5'-phosphate (the recognition sequence is 5'-GCAG-3') [Helicobacter pylori]; DNA + H2O -> specific double-stranded DNA fragments with terminal 5'-phosphate (the recognition sequences of EcoP15I and EcoPI are 5'-CAGCAG-3' and 5'-AGACC-3' , respectively') [Escherichia coli, Escherichia coli 15T-]
Cofactors: ATP (type III R-M enzymes possess a sequence-specific ATPase activity for DNA cleavage. ATP hydrolysis is required for the long-distance communication between the sites before cleavage) [Salmonella enterica subsp. enterica serovar Typhimurium, Haemophilus influenzae, Escherichia coli, Lactococcus lactis, Bacillus cereus, Mannheimia haemolytica, Providencia stuartii]; CTP [Providencia stuartii]; GTP [Providencia stuartii]; S-adenosyl-L-methionine [Salmonella enterica subsp. enterica serovar Typhimurium]
Metals and ions: Mg2+ (required) [Salmonella enterica subsp. enterica serovar Typhimurium, Haemophilus influenzae, Escherichia coli, Lactococcus lactis, Bacillus cereus, Mannheimia haemolytica, Providencia stuartii]
Names used: BceSI [Bacillus cereus]; EcoP1 [Escherichia coli]; EcoP15 [Escherichia coli]; HinFIII [Haemophilus influenzae]; LlaFI [Lactococcus lactis]; NgoAXP [Neisseria gonorrhoeae]; PhaBI [Mannheimia haemolytica]; PstII [Providencia stuartii]; StyLTI [Salmonella enterica subsp. enterica serovar Typhimurium]; type III R-M enzyme [Salmonella enterica subsp. enterica serovar Typhimurium, Haemophilus influenzae, Escherichia coli, Lactococcus lactis, Neisseria gonorrhoeae, Bacillus cereus, Helicobacter pylori, Mannheimia haemolytica, Providencia stuartii]; type III restriction-modification enzyme [Salmonella enterica subsp. enterica serovar Typhimurium, Haemophilus influenzae, Escherichia coli, Lactococcus lactis, Neisseria gonorrhoeae, Bacillus cereus, Helicobacter pylori, Mannheimia haemolytica, Providencia stuartii]

Butterer, A.; Pernstich, C.; Smith, R.M.; Sobott, F.; Szczelkun, M.D.; Toth, J. Type III restriction endonucleases are heterotrimeric: comprising one helicase-nuclease subunit and a dimeric methyltransferase that binds only one specific DNA (2014), Nucleic Acids Res., 42, 5139-5150.
Organisms: Escherichia coli, Providencia stuartii
Natural substrates and products: DNA + H2O -> specific double-stranded DNA fragments with terminal 5'-phosphate [Escherichia coli, Providencia stuartii]
Substrates and products: type III restriction endonucleases comprise of one helicase-nuclease subunit and a dimeric methyltransferase that binds only one specific DNA [Escherichia coli, Providencia stuartii]
Metals and ions: Mg2+ (dependent on) [Escherichia coli, Providencia stuartii]
Activators (+): ATP (ATP hydrolysis activated by recognition site binding leads to release of the enzyme from the site, dissociation from the substrate via a free DNA end and cleavage of the DNA) [Escherichia coli, Providencia stuartii]
Subunits: heterotrimer (1 * 108264 + 2 * 63715, calculated from amino acid sequence) [Providencia stuartii]; heterotrimer (1 * 110957 + 2 * 74094, EcoP15I, calculated from amino acid sequence) [Escherichia coli]; heterotrimer (1 * 111459 + 2 * 73486, EcoPI, calculated from amino acid sequence) [Escherichia coli]
Molecular weight: 63715 Da (1 * 108264 + 2 * 63715, calculated from amino acid sequence) [Providencia stuartii]; 73486 Da (1 * 111459 + 2 * 73486, EcoPI, calculated from amino acid sequence) [Escherichia coli]; 74094 Da (1 * 110957 + 2 * 74094, EcoP15I, calculated from amino acid sequence) [Escherichia coli]; 108264 Da (1 * 108264 + 2 * 63715, calculated from amino acid sequence) [Providencia stuartii]; 110957 Da (1 * 110957 + 2 * 74094, EcoP15I, calculated from amino acid sequence) [Escherichia coli]; 111459 Da (1 * 111459 + 2 * 73486, EcoPI, calculated from amino acid sequence) [Escherichia coli]; 235700 Da (calculated from amino acid sequence) [Providencia stuartii]; 258400 Da (EcoPI, calculated from amino acid sequence) [Escherichia coli]; 259100 Da (EcoP15I, calculated from amino acid sequence) [Escherichia coli]; 259300 Da (EcoP15I, multi-angle light scattering) [Escherichia coli]
Names used: EcoP15I [Escherichia coli]; EcoPI [Escherichia coli]; PstII [Providencia stuartii]; type III restriction endonuclease [Escherichia coli, Providencia stuartii]

Algire, M.A.; Montague, M.G.; Vashee, S.; Lartigue, C.; Merryman, C. A type III restriction-modification system in Mycoplasma mycoides subsp. capri (2012), Open Biology, 2, 120115.
Organisms: Mycoplasma mycoides subsp. capri, Mycoplasma mycoides subsp. capri GM12
Natural substrates and products: DNA + H2O -> specific double-stranded DNA fragments with terminal 5'-phosphate [Mycoplasma mycoides subsp. capri, Mycoplasma mycoides subsp. capri GM12]
Substrates and products: the methyltransferase (modification) subunit of MmyCI recognizes the sequence 5'-TGAG-3' and methylates the adenine [Mycoplasma mycoides subsp. capri, Mycoplasma mycoides subsp. capri GM12]
Cofactors: ATP (essential for the endonuclease activity) [Mycoplasma mycoides subsp. capri]
Inhibitors (-): EDTA (complete inhibition at 0.02 mM) [Mycoplasma mycoides subsp. capri]
Names used: MmyCI [Mycoplasma mycoides subsp. capri]; R.MmyCI (restriction endonuclease subunit) [Mycoplasma mycoides subsp. capri]; type III restriction-modification system [Mycoplasma mycoides subsp. capri]

Schwarz, F.W.; Toth, J.; van Aelst, K.; Cui, G.; Clausing, S.; Szczelkun, M.D.; Seidel, R. The helicase-like domains of type III restriction enzymes trigger long-range diffusion along DNA (2013), Science, 340, 353-356.
Organisms: Escherichia coli
Natural substrates and products: DNA + H2O -> specific double-stranded DNA fragments with terminal 5'-phosphate
Substrates and products: EcoP15I that hydrolyses many ATPs upon initiation
Names used: EcoP15I; type III RE; type III restriction enzyme

Toth, J.; Bollins, J.; Szczelkun, M.D. Re-evaluating the kinetics of ATP hydrolysis during initiation of DNA sliding by Type III restriction enzymes (2015), Nucleic Acids Res., 43, 10870-10881 .
Organisms: Escherichia coli, Punavirus P1
Protein: mod (P12364) [Escherichia coli]; res (P08764) (Bacteriophage P1) [Punavirus P1]
Substrates and products: DNA + H2O -> specific double-stranded DNA fragments with terminal 5'-phosphate (DNA cleavage by the Type III restriction enzymes requires long-range protein communication between recognition sites facilitated by thermally-driven 1D diffusion. This DNA sliding is initiated by hydrolysis of multiple ATPs catalysed by a helicase-like domain. Two distinct ATPase phases are observed using short oligoduplex substrates; the rapid consumption of about 10 ATPs coupled to a protein conformation switch followed by a slower phase, the duration of which is dictated by the rate of dissociation from the recognition site. The second ATPase phase is both variable and only observable when DNA ends are proximal to the recognition site. On DNA with sites more distant from the ends, a single ATPase phase coupled to the conformation switch is observed and subsequent site dissociation requires little or no further ATP hydrolysis. The overall DNA dissociation kinetics (encompassing site release, DNA sliding and escape via a DNA end) are not influenced by the second phase) [Punavirus P1]; DNA + H2O -> specific double-stranded DNA fragments with terminal 5'-phosphate (the kinetics of ATP hydrolysis by EcoP15I is influenced by the proximity of DNA ends to the site. DNA cleavage by the Type III restriction enzymes requires long-range protein communication between recognition sites facilitated by thermally-driven 1D diffusion. This DNA sliding is initiated by hydrolysis of multiple ATPs catalysed by a helicase-like domain. Two distinct ATPase phases are observed using short oligoduplex substrates; the rapid consumption of about 10 ATPs coupled to a protein conformation switch followed by a slower phase, the duration of which is dictated by the rate of dissociation from the recognition site. The second ATPase phase is both variable and only observable when DNA ends are proximal to the recognition site. On DNA with sites more distant from the ends, a single ATPase phase coupled to the conformation switch is observed and subsequent site dissociation requires little or no further ATP hydrolysis. The overall DNA dissociation kinetics (encompassing site release, DNA sliding and escape via a DNA end) are not influenced by the second phase) [Escherichia coli]
Cofactors: ATP (DNA cleavage by the Type III restriction enzymes requires long-range protein communication between recognition sites facilitated by thermally-driven 1D diffusion. This DNA sliding is initiated by hydrolysis of multiple ATPs catalysed by a helicase-like domain. Two distinct ATPase phases are observed using short oligoduplex substrates; the rapid consumption of about 10 ATPs coupled to a protein conformation switch followed by a slower phase, the duration of which is dictated by the rate of dissociation from the recognition site. The second ATPase phase is both variable and only observable when DNA ends are proximal to the recognition site. On DNA with sites more distant from the ends, a single ATPase phase coupled to the conformation switch is observed and subsequent site dissociation requires little or no further ATP hydrolysis. The overall DNA dissociation kinetics (encompassing site release, DNA sliding and escape via a DNA end) are not influenced by the second phase) [Punavirus P1, Escherichia coli]
Names used: EcoP15I [Escherichia coli]; EcoPI [Punavirus P1]

Anjum, A.; Brathwaite, K.J.; Aidley, J.; Connerton, P.L.; Cummings, N.J.; Parkhill, J.; Connerton, I.; Bayliss, C.D. Phase variation of a Type IIG restriction-modification enzyme alters site-specific methylation patterns and gene expression in Campylobacter jejuni strain NCTC11168 (2016), Nucleic Acids Res., 44, 4581-4594 .
Organisms: Campylobacter jejuni, Campylobacter jejuni NCTC 11168
Protein: Cj0031 (Q0PC94) (motile but non-swarming variant 11168 and a chicken-adapted hypermotile variant CH11168) [Campylobacter jejuni, Campylobacter jejuni NCTC 11168]
Function: physiological function (dual role for phase variation of the enzyme as a limiter of phage spread and a regulator of a gene expression. The underlying mechanism of action for the alteration in gene expression is not known and does not appear to involve differential methylation of specific recognition sites by Cj0031. Phase variation of Cj0031, as detected during infections in chickens and mice, produces changes in expression of multiple genes that may lead to phenotypic variation and generation of highly differentiated variants with differing capabilities of adaptation to diverse niches) [Campylobacter jejuni]
Names used: cj0031 [Campylobacter jejuni]

Ahmad, I.; Kulkarni, M.; Gopinath, A.; Saikrishnan, K. Single-site DNA cleavage by Type III restriction endonuclease requires a site-bound enzyme and a trans-acting enzyme that are ATPase-activated (2018), Nucleic Acids Res., 46, 6229-6237 .
Organisms: Escherichia coli
Protein: res (Q5ZND2)
Substrates and products: DNA + H2O -> ? (single-site cleavage is solely a result of the interaction between two independent enzymes: a cis-acting enzyme which is bound to its recognition site in the DNA and a trans-acting enzyme either bound to or activated by its substrate in ATP-dependent manner. The two cooperating enzymes in solution can come together via diffusion. For cleavage to happen, the interaction between the two nucleases should occur within a time period shorter than the time required by the enzyme in cis to leave its recognition site. In case of EcoP15I, this time is measured to be about 6-17 seconds. According to a model of DNA cleavage a recognition site bound Type III RM enzyme would undergo a conformational change induced by the hydrolysis of ATP making it both diffusion-competent and nucleolytically active. The activated nuclease can catalyze single-strand scission only in cooperation with another ATP-activated nuclease. It is proposed that this model is valid for both single-site and two-site cleavage, except that in single-site cleavage the cooperating nucleases come together by 3D diffusion, and in two-site cleavage they converge by 1D diffusion and/or looping)
Function: physiological function (Type III RM enzymes are bacterial defense systems that protect the host from invading foreign DNA by nucleolytically cleaving them at specific recognition sites)
Cloning: expression in Escherichia coli BL21(DE3) cells
Names used: EcoP15I